One subsystem of iS_1188, a genome-scale metabolic model of Shigella flexneri 2a str. 2457T: 9 reactions and 10 genes.

- Glycolaldehyde + H2O + NAD+ → Glycolate + 2 H+ + NADH in the cytosol. Glycolaldehyde dehydrogenase (EC 1.2.1.21), encoded by aldA [S1475]. Rhea 20004, 20002; KEGG R01333; MetaNetX MNXR100060.
- 10-Formyltetrahydrofolate + H2O → Formate + H+ + 5,6,7,8-Tetrahydrofolate in the cytosol. Formyltetrahydrofolate deformylase (EC 3.5.1.10), encoded by purU [S1318]. Rhea 19833, 19835; KEGG R00944; MetaNetX MNXR99669.
- ATP + Formate + 5,6,7,8-Tetrahydrofolate → 10-Formyltetrahydrofolate + ADP + Phosphate in the cytosol. Formate-tetrahydrofolate ligase (EC 6.3.4.3), no gene assigned. Rhea 20221, 20223; KEGG R00943; MetaNetX MNXR99672.
- H2O + 5,10-Methenyltetrahydrofolate ⇌ 10-Formyltetrahydrofolate + H+ in the cytosol. Methenyltetrahydrofolate cyclohydrolase (EC 3.5.4.9, 1.5.1.15), encoded by folD [S0468]. Rhea 23701, 23700; KEGG R01655; MetaNetX MNXR101748.
- Glycine + NAD+ + 5,6,7,8-Tetrahydrofolate → CO2 + 5,10-Methylenetetrahydrofolate + NADH + Ammonium in the cytosol. Glycine Cleavage System (EC 1.4.4.2, 1.8.1.4, 2.1.2.10), encoded by gcvH [S3089] and gcvP [S3088] and gcvT [S3090] and lpdA [S0115]. Rhea 27760, 27759; KEGG R01221; MetaNetX MNXR100330.
- 5,10-Methylenetetrahydrofolate + NADP+ ⇌ 5,10-Methenyltetrahydrofolate + NADPH in the cytosol. Methylenetetrahydrofolate dehydrogenase (NADP) (EC 1.5.1.5), encoded by folD [S0468]. Rhea 22814, 22813; KEGG R01220; MetaNetX MNXR101749.
- H2O + 5,10-Methenyltetrahydrofolate → 5-Formyltetrahydrofolate + H+ in the cytosol. Tetrahydrofolate aminomethyltransferase (EC 2.1.2.10), encoded by glyA [S2770]. Rhea 34770, 34769; KEGG R02300; MetaNetX MNXR99614.
- 5-Formyltetrahydrofolate + H+ → H2O + 5,10-Methenyltetrahydrofolate in the cytosol. Aminomethyltransferase (EC 2.1.2.10), encoded by ygfA [S3097]. Rhea 34770, 34769; KEGG R02300; MetaNetX MNXR99614.
- 2 H+ + 5,10-Methylenetetrahydrofolate + NADH → 5-Methyltetrahydrofolate + NAD+ in the cytosol. 5,10-methylenetetrahydrofolate reductase (NADH) (EC 1.5.1.20), encoded by metF [S3728]. Rhea 19822, 19823; KEGG R07168; MetaNetX MNXR101751.

Genes: purU, ygfA, gcvH, gcvP, gcvT, lpdA, aldA, folD, metF, glyA

Subsystem: Folate Metabolism